# IER3
Organism: Homo sapiens
Identifier: P46695
Protein name: Radiation-inducible immediate-early gene IEX-1

Regulation collected from pathway and interaction resources:
1. FOXL2 (Forkhead box protein L2) activates IER3 [SPIKE; PMID 17360647, 19010791]
2. MAPK1 (Mitogen-activated protein kinase 1) activates IER3 [BioGRID, HINT, HPRD, HPRD-phos, InnateDB, PhosphoPoint, PhosphoSite, SIGNOR, SPIKE, dbPTM, iPTMnet, phosphoELM; PMID 12356731, 16456541]
3. MAPK3 (Mitogen-activated protein kinase 3) acts on IER3 [HPRD, InnateDB, PhosphoPoint; PMID 12356731]
4. MAPK6 (Mitogen-activated protein kinase 6) acts on IER3 [HPRD, PhosphoNetworks, PhosphoPoint, PhosphoSite, iPTMnet, phosphoELM; PMID 12356731]
5. MDM2 (E3 ubiquitin-protein ligase Mdm2) inhibits IER3 [SIGNOR; PMID 26973248]
6. RARA (Retinoic acid receptor alpha) activates IER3 [SPIKE; PMID 18039708]
7. RUNX1 (Runt-related transcription factor 1) activates IER3 [SPIKE; PMID 16368886]
8. SP1 (Transcription factor Sp1) activates IER3 [SPIKE; PMID 11844788]
9. TP53 (Cellular tumor antigen p53) inhibits IER3 [SPIKE, Wang; PMID 18431400]
10. Signalling regulators without a cited paper, each inhibits IER3: MYC [Wang]
11. Signalling regulators without a cited paper, each activates IER3: TNF [Wang]
12. RELA (Transcription factor p65) induces transcription of IER3 [DoRothEA-A, ExTRI, HTRI, HTRIdb, SIGNOR, TRRUST, DoRothEA confidence A; PMID 12360408, 18191642, 9703517]
13. NFKB1 complex induces transcription of IER3 [DoRothEA-A, ExTRI, HTRI, SIGNOR, TRRUST; PMID 12360408, 9703517]
14. NFKB1 (Nuclear factor NF-kappa-B p105 subunit) induces transcription of IER3 [DoRothEA-A, ExTRI, HTRI, HTRIdb, RegNetwork, SIGNOR, TRED, TRRUST, DoRothEA confidence A; PMID 12360408, 9703517]
15. NFKB1+NFKB2 complex induces transcription of IER3 [DoRothEA-A, ExTRI, HTRI, SIGNOR, TRRUST; PMID 12360408, 9703517]
16. NFKB1+REL complex induces transcription of IER3 [DoRothEA-A, ExTRI, HTRI, SIGNOR, TRRUST; PMID 12360408, 9703517]
17. NFKB1+RELA complex induces transcription of IER3 [DoRothEA-A, ExTRI, HTRI, SIGNOR, TRRUST; PMID 12360408, 9703517]
18. NFKB1+RELB complex induces transcription of IER3 [DoRothEA-A, ExTRI, HTRI, SIGNOR, TRRUST; PMID 12360408, 9703517]
19. NFKB2 complex induces transcription of IER3 [DoRothEA-A, ExTRI, HTRI, SIGNOR, TRRUST; PMID 12360408, 9703517]
20. NFKB2+REL complex induces transcription of IER3 [DoRothEA-A, ExTRI, HTRI, SIGNOR, TRRUST; PMID 12360408, 9703517]
21. NFKB2+RELA complex induces transcription of IER3 [DoRothEA-A, ExTRI, HTRI, SIGNOR, TRRUST; PMID 12360408, 9703517]
22. NFKB2+RELB complex induces transcription of IER3 [DoRothEA-A, ExTRI, HTRI, SIGNOR, TRRUST; PMID 12360408, 9703517]
23. REL complex induces transcription of IER3 [DoRothEA-A, ExTRI, HTRI, SIGNOR, TRRUST; PMID 12360408, 9703517]
24. RELA complex induces transcription of IER3 [DoRothEA-A, ExTRI, HTRI, SIGNOR, TRRUST; PMID 12360408, 9703517]
25. RELA+RELB complex induces transcription of IER3 [DoRothEA-A, ExTRI, HTRI, SIGNOR, TRRUST; PMID 12360408, 9703517]
26. RELB complex induces transcription of IER3 [DoRothEA-A, ExTRI, HTRI, SIGNOR, TRRUST; PMID 12360408, 9703517]
27. REL+RELA complex induces transcription of IER3 [DoRothEA-A, ExTRI, HTRI, SIGNOR, TRRUST; PMID 12360408, 9703517]
28. REL+RELB complex induces transcription of IER3 [DoRothEA-A, ExTRI, HTRI, SIGNOR, TRRUST; PMID 12360408, 9703517]
29. TP53 (Cellular tumor antigen p53) induces transcription of IER3 [DoRothEA-A, ExTRI, GEREDB, HTRI, HTRIdb, JASPAR, NTNU.Curated, RegNetwork, TRED, TRRUST, DoRothEA confidence A; PMID 11844788, 12360408]
30. AR (Androgen receptor) regulates transcription of IER3 [HTRIdb; PMID 20610535]
31. E2F4 (Transcription factor E2F4) regulates transcription of IER3 [HTRIdb; PMID 17531812]
32. FOXP3 (Forkhead box protein P3) regulates transcription of IER3 [HTRIdb; PMID 20554955]
33. HOXA1 (Homeobox protein Hox-A1) induces transcription of IER3 [TRRUST, DoRothEA confidence D; PMID 17213808]
34. MYC (Myc proto-oncogene protein) represses transcription of IER3 [ARACNe-GTEx, DoRothEA-A, ExTRI, HTRI, HTRIdb, NTNU.Curated, TRRUST, DoRothEA confidence A; PMID 12360408]
35. REL (Proto-oncogene c-Rel) induces transcription of IER3 [DoRothEA-A, ExTRI, HTRI, HTRIdb, NTNU.Curated, TRRUST, DoRothEA confidence A; PMID 12360408]
36. RUNX1 (Runt-related transcription factor 1) induces transcription of IER3 [ExTRI, NTNU.Curated; PMID 16368886]
37. SOX17 (Transcription factor SOX-17) induces transcription of IER3 [ExTRI, NTNU.Curated; PMID 11844788]
38. SP1 (Transcription factor Sp1) induces transcription of IER3 [ExTRI, GEREDB, RegNetwork, TFactS, TRED, TRRD, DoRothEA confidence A; PMID 11844788]
39. TFAP4 (Transcription factor AP-4) induces transcription of IER3 [ExTRI, NTNU.Curated; PMID 11844788]
40. Transcription factors without a cited paper, each regulates transcription of IER3: E2F1 [JASPAR, PAZAR, RegNetwork, TRED, DoRothEA confidence A]; FOXL2, RARA [TFe, DoRothEA confidence A]
41. Phosphorylation at Thr18 by MAPK6 [HPRD, KEA, PhosphoNetworks, PhosphoSite, phosphoELM; PMID 12356731]; MAPK1 [HPRD, KEA, PhosphoSite, SIGNOR, dbPTM, phosphoELM; PMID 12356731]
42. Phosphorylation at Thr123 by MAPK1 [dbPTM; PMID 12356731]
43. Phosphorylation at Ser126 by MAPK1 [dbPTM; PMID 12356731]
44. Binding partners, no direction known: APP [HINT, InnateDB; PMID 21244100, 21832049]; CAMLG [Lit-BM-17, SPIKE; PMID 15451437]; PPP2R5B [HPRD, SPIKE; PMID 16456541]; PRNP [Lit-BM-17, SPIKE; PMID 18482256]; PRNP [Lit-BM-17, SPIKE; PMID 18482256]

Intercellular roles and location: intracellular, transmembrane